Relations of Homo sapiens L-gamma-glutamyl phosphate(2-) in Recon X, through Pathway Commons
These relations were computed from reaction records, so a cited paper may support only one of the underlying steps.

L-gamma-glutamyl phosphate(2-) is produced from L-glutamate(1-) [PMID 10037775].
L-gamma-glutamyl phosphate(2-) is used to produce L-glutamic 5-semialdehyde [PMID 10037775].